# MEF2-NR2F2 complex

Organism: Homo sapiens
Source: CORUM
Cell line: testis
Purification: coimmunoprecipitation
Reference: PMID 26748576

Subunits (2):
- MEF2A (myocyte enhancer factor 2A): Myocyte-specific enhancer factor 2A
- NR2F2 (nuclear receptor subfamily 2 group F member 2): COUP transcription factor 2

Functions: regulation of steroid metabolic process
